EC 3.4.21.68: t-Plasminogen activator (BRENDA) (part 6 of 8)
Reaction: Specific cleavage of Arg-/-Val bond in plasminogen to form plasmin
Names used in Homo sapiens: Tissue-type plasminogen activator [Hua 1997, Butenas 1997, Chang 1997, Johnsen 1998, Bode 1997, Shim 2005, Diaz 2004, Komissarov 2004, Ohnishi 2004, Susarla 2007, Kardesler 2008, Adibhatla 2008, Giannarelli 2008, Hu 2008, McBane 2010, Hu 2009, David 2010, Kim 2010b, Su 2010, Longstaff 2011, Li 2019, Gong 2015, Nabiabad 2018]; sc-tPA (single-chain) [Butenas 1997]; tc-tPA (two-chain) [Butenas 1997]; Tissue plasminogen activator [Butenas 1997, Grundy 2001, Sinniger 1999, Rolland 2006, Bu 2009, Suzuki 2009, Wiegler 2008, Hertzberg 2008, Adibhatla 2008, Heil 2008, Robb 2009, Hou 2009, Marder 2008, Borisov 2009, Woernle 2009, Iyer 2010, Majidzadeh-A 2010, Geng 2010, Nazari 2011, Correa 2011, Sereda 2011, Luo 2011, Kang 2011, Masoumiasl 2010, Mahboudi 2013]; Tissue plasminogen activator [Ng 2012, Rahimpour 2013, Long 2015, Heid 2017, Abdoli Nasab 2016]; tissue type plasminogen activator [Ke 1997, Coombs 1998, Nabiabad 2011]; tissue-type plasmiongen activator [Renatus 1997]; t-PA [Shim 2005, Rolland 2006, Diaz 2004, Wu 2007, Kardesler 2008, Hertzberg 2008, Giannarelli 2008, Heil 2008, Robb 2009, Marder 2008, McBane 2010, Su 2010, Ahmed 2011, Kang 2011, Nabiabad 2011, Masoumiasl 2010, Kazemali 2014, Mahboudi 2013, Kim 2012, Rahimpour 2013]; tPA [Komissarov 2004, Ohnishi 2004, Liu 2006, Hurtado 2007, Susarla 2007, Cacquevel 2007, Wilczak 2006, He 2007, Bu 2009, Suzuki 2009, Wiegler 2008, Adibhatla 2008, Hu 2008, Hou 2009, David 2010, Iyer 2010, Majidzadeh-A 2010, Geng 2010, Nazari 2011, Longstaff 2011, Correa 2011, Sereda 2011, Luo 2011, Venkatraj 2012, Ng 2012]; tPA [Long 2015, Li 2019, Heid 2017, Gong 2015, Abdoli Nasab 2016, Nabiabad 2018]; human tissue-type plasminogen activator [Liu 2006]; sctPA [Thelwell 2007]; single chain enzyme tPA [Thelwell 2007]; tctPA [Thelwell 2007]; two chain tPA [Thelwell 2007]; r-tPA [Gunes 2008]; recombinant tissue plasminogen activator [Gunes 2008]; IV t-PA [Lou 2009]; IV tissue plasminogen activator [Lou 2009]; Alteplase (recombinant human tPA) [Adibhatla 2008]; Reteplase (recombinant non-glycosylated form of human tPA) [Adibhatla 2008]; t-plasminogen activator [McBane 2010]; rt-PA [Borisov 2009]; t-PA protein [Hu 2009]; Alteplase [David 2010, Nabiabad 2011, Kazemali 2014]; tissue-plasminogen activator [Ahmed 2011, Kang 2011, Kim 2012]; PLAT [Long 2015, Li 2019, Gong 2015]
KM (mM) in Homo sapiens: Michaelis-Menten kinetics [Li 2019]; 0.48 acetyl-FTAR-4-nitroanilide pH and temperature not specified in the publication [Li 2019]; 0.59 acetyl-FYAR-4-nitroanilide pH and temperature not specified in the publication [Li 2019]; 0.76 acetyl-GTGR-4-nitroanilide pH and temperature not specified in the publication [Li 2019]; 1.1 acetyl-GTAR-4-nitroanilide pH and temperature not specified in the publication [Li 2019]; 1.3 acetyl-QYAR-4-nitroanilide pH and temperature not specified in the publication [Li 2019]
kcat (1/s) in Homo sapiens: 0.21 acetyl-GTGR-4-nitroanilide pH and temperature not specified in the publication [Li 2019]; 0.24 acetyl-FTAR-4-nitroanilide pH and temperature not specified in the publication [Li 2019]; 0.36 acetyl-GTAR-4-nitroanilide pH and temperature not specified in the publication [Li 2019]; 0.46 acetyl-QYAR-4-nitroanilide pH and temperature not specified in the publication [Li 2019]; 0.86 acetyl-FYAR-4-nitroanilide pH and temperature not specified in the publication [Li 2019]
kcat/KM (1/mM/s) in Homo sapiens: 0.28 acetyl-GTGR-4-nitroanilide pH and temperature not specified in the publication [Li 2019]; 0.33 acetyl-GTAR-4-nitroanilide pH and temperature not specified in the publication [Li 2019]; 0.35 acetyl-QYAR-4-nitroanilide pH and temperature not specified in the publication [Li 2019]; 0.5 acetyl-FTAR-4-nitroanilide pH and temperature not specified in the publication [Li 2019]; 1.46 acetyl-FYAR-4-nitroanilide pH and temperature not specified in the publication [Li 2019]

Protein in Mus musculus: studied in [Nulkar 1991, Lund 2006, Zou 2006, Cacquevel 2007, Lian 2008, Adibhatla 2008, Hu 2008, Hou 2009, Pothakos 2010, Kim 2010a, Baron 2010, Ohki 2010, Correa 2011, Emmetsberger 2010, Sashindranath 2011, Xin 2010, Noel 2011, Macrez 2010, Shen 2011]; Plat (P11214) [Fredriksson 2004, Medina 2005, Hu 2006, Ly 2019, Garcia-Vazquez 2019]
Natural substrates and products in Mus musculus: plasminogen + H2O -> plasmin + ? [Fredriksson 2004, Medina 2005, Hu 2006, Pothakos 2010, Sashindranath 2011, Shen 2011, Garcia-Vazquez 2019]; plasminogen + H2O -> plasmin + [Baron 2010]; ZIP4 physically interacts with tPA, immunohistochemic analysis, overview [Emmetsberger 2010]; N-methyl-D-aspartate receptor NR1 subunit + H2O -> ? [Macrez 2010]
Substrates and products in Mus musculus: plasminogen + H2O -> plasmin + ? [Nulkar 1991]; platelet-derived growth factor C + H2O -> ? [Fredriksson 2004]; methylsulfonyl-D-Phe-Gly-Arg-7-amido-4-methylcoumarin + H2O -> methylsulfonyl-D-Phe-Gly-Arg + 7-amino-4-methylcoumarin [Cacquevel 2007]; Laminin + H2O -> ? (tPA amplifies excitotoxic neuronal death by degrading laminin and disruption of pro-survival cell-matrix signaling) [Adibhatla 2008]; PAR-1 + H2O -> ? (toxic effects of tPA in stroke can be mediated through activation of PAR-1) [Adibhatla 2008]; plasminogen + H2O -> plasmin + [Baron 2010]; the amidolytic assay can be adapted to accurately detect changes in net tPA activity in mouse brain tissues, examination of differences in net tPA activity in the cerebral cortex, sub-cortical structures and cerebellum in wild-type and tPA knockout mice, and in transgenic T4 mice selectively overexpressing tPA in neurons, overview [Sashindranath 2011]; plasminogen + H2O -> plasmin + ? (in situ zymography assay) [Sashindranath 2011]; casein + H2O -> ? [Shen 2011]
Activators (+) in Mus musculus: interleukin-1alpha (increases mRNA and protein expression of tPA in a time- and dose-dependent manner. Maximal stimulation at 72 h and 100 U/ml) [Lian 2008]; in mice subjected to acute restraint stress, tPA activity is rapidly up-regulated in the amygdala [Hou 2009]; in vivo, administration of mesenchymal stromal cells to mice subjected to middle cerebral artery occlusion significantly increases activation of tPA and downregulates PAI-1 levels in the ischemic boundary zone compared with control PBS treated mice, concurrently with increases of myelinated axons and synaptophysin [Xin 2010]
Inhibitors (-) in Mus musculus: AEBSF (protease inhibitor) [Fredriksson 2004]; Aprotinin [Fredriksson 2004]; leupeptin [Fredriksson 2004]; tPA-STOP (a synthetic specific inhibitor to tissue plasminogen activator) [Fredriksson 2004]; 2,7-bis-(4-amidinobenzylidene)-cycloheptanone-(1)dihydrochloride [Medina 2005]; plasminogen activator inhibitor type 1 (PAI-1) [Cacquevel 2007]; transforming growth factor-beta1 (partially inhibits interleukin-1alpha induced expression of tPA mRNA in a dose-dependent manner, maximal inhibition at 60 ng/ml) [Lian 2008]; plasminogen activator inhibitor-1 [Kim 2010a]; plasminogen activator inhibitor 1 (PAI-1, specific endogenous inhibitor, in vivo, administration of mesenchymal stromal cells to mice subjected to middle cerebral artery occlusion significantly increases activation of tPA and downregulates PAI-1 levels in the ischemic boundary zone compared with control PBS treated mice, concurrently with increases of myelinated axons and synaptophysin) [Xin 2010]; PAI-1 (ethanol can downregulate the expression of PAI-1, a main inhibitor of tPA in the CNS) [Noel 2011]; alpha-antiplasmin (alpha-PL) [Garcia-Vazquez 2019]; epsilon-aminocaproic acid (EACA) [Garcia-Vazquez 2019]
Ki in Mus musculus: 0.000035 mM for 2,7-bis-(4-amidinobenzylidene)-cycloheptanone-(1)dihydrochloride [Medina 2005]
Specific activity in Mus musculus: cerebral tPA activity is decreased during ageing in normal mice and this effect is worsened in mice overproducing amyloid-beta peptide assemblies. These phenomena result from a decrease in tPA expression and from an increase in the production of one of the tPA inhibitors, the plasminogen activator inhibitor type 1 (PAI-1) [Cacquevel 2007]
Function in Mus musculus: malfunction (decreased serotonin levels associated with behavioral disinhibition in tissue plasminogen activator deficient -/- mice, the tPA-/- mice demonstrate an enhanced tendency to actively explore and engage in behaviors involving more exposure in the open field, O-maze and elevated plus maze) [Pothakos 2010]; physiological function (serine protease, which converts plasminogen into plasmin, which in turn degrades fibrin and other extracellular matrix components, tPA plays an important role in the processes of learning and memory, demonstrated at the level of behavior and synaptic plasticity, role in neurodegeneration) [Pothakos 2010]; physiological function despite its pro-fibrinolytic activity, tPA is a serine protease known to influence a number of physiological and pathological functions in the central nervous system. Accordingly, tPA mediates some of its functions in the central nervous system through N-methyl-D-aspartate receptors, low-density lipoprotein receptor-related protein, or annexin II. tPA can mediate proteolysis and subsequent delocalization of neuronal nitric oxide synthase, nNOS, thereby reducing endogenous neuronal nitric oxide release, independent of NMDA receptors, calpains, and low-density lipoprotein receptor-related proteins. tPA promotes proteolysis of nNOS through a plasmin-dependent mechanism, which is prevented in the presence of aprotinin and alpha2-antiplasmin, two blockers of the proteolytic activity of plasmin, overview [Baron 2010]; physiological function (tissue type plasminogen activator regulates myeloid-cell dependent neoangiogenesis during tissue regeneration. Serpin-resistant form of tPA expands the myeloid cell pool and mobilizes CD45+ CD11b+ proangiogenic, myeloid cells, by activating the extracellular proteases matrix metalloproteinase-9 and plasmin, a process dependent on vascular endothelial growth factor-A and Kit ligand signaling. tPA improves the incorporation of CD11b+ cells into ischemic tissues and increases expression of neoangiogenesis-related genes, including VEGF-A, kinetics and mechanism, overview. tPA can induce cell migration by binding to CD11b and degrading fibrin. Batroxobin, a drug that reduces circulating fibrinogen, prevents the tPA-mediated WBC and CD11b+ cell increase. Inhibition of VEGF signaling suppresses tPA-induced neovascularization in a model of hind limb ischemia) [Ohki 2010]; physiological function (mechanism of action of tPA on oligodendrocyte survival and on the extent of white matter lesions in stroke, overview. tPA protects oligodendrocytes from apoptosis through an unexpected cytokine-like effect by the virtue of its epidermal growth factor-like domain, and tPA protects white matter from stroke-induced lesions. Aging differentially influences gray and white matter susceptibility to stroke. tPA, via extracellular regulated kinase 1/2 and Akt intracellular pathways, regulates the balance between proand antiapoptotic factors and reduces the activity of caspase 3) [Correa 2011]
Function in Mus musculus: physiological function (tissue plasminogen activator is a secreted serine protease and is also proepileptic and excitotoxic. Wild-type tPA and S481A catalytically inactive tPA mutant mediate zinc uptake via the zinc influx transporter, ZIP4, overview. ZIP4 is upregulated after excitotoxin stimulation of the mouse, male and female, hippocampus. ZIP4 physically interacts with tPA, correlating with an increased intracellular zinc influx and lysosomal sequestration. This sequestration might result in neuroprotection. tPA mutants with deletion of the second kringle domain, DELTAK2, or deletion of the growth factor domain, DELTAGF, are less effective) [Emmetsberger 2010]; malfunction (altered tPA activity levels in mouse models of Alzheimer's disease and spinocerebellar ataxia type-1, SCA1. Decreased tPA activity is detected in the cortex and subcortex of Alzheimer's disease mice, whereas increased tPA activity is found in the cerebellum of SCA1 mice) [Sashindranath 2011]; physiological function (tPA is an initiator of intravascular fibrinolysis and is a complex mediator of brain function and dysfunction. tPA participates in various forms of chronic neurodegeneration, and plays a functional role following morphine administration, epileptic seizures, traumatic brain injury and ischaemic stroke-neurological settings) [Sashindranath 2011]; physiological function (tissue plasminogen activator, tPA, and its inhibitors contribute to neurite outgrowth in the central nervous system after treatment of stroke with multipotent mesenchymal stromal cells. Critical role of tPA in facilitating neurite outgrowth. Bone marrow stromal cells modulate endogenous tPA level and activity in the ischemic boundary zone, IBZ) [Xin 2010]; physiological function (ethanol exposure during developmental synaptogenesis can lead to brain defects referred to as fetal alcohol syndrome, which can include mental health problems such as cognitive deficits and mental retardation. Tissue plasminogen activator is implicated in neurodegeneration and is a critical signaling component in FAS. In wild-type mice, ethanol elicits caspase-3 activation, significant forebrain neurodegeneration, and decreases contextual fear conditioning in adults. However, tPA-deficient mice are protected from these neurotoxicities, and this protection can be abrogated by exogenous tPA. The effects of tPA are mediated by the NR2B subunit of the NMDA receptor, but tPA catalytic activity Is not required to promote ethanol-induced neurodegenration) [Noel 2011]

References:
[Nulkar 1991] Nulkar, M.W.; Darad, R.; Subramanian, M.; Pawse, A.R. Plasminogen activator: isolation and purification from lymphosarcoma of ascites bearing mice (1991), J. Biosci., 16, 223-233.
[Hua 1997] Hua, Z.C. Renaturation and purification of recombinant tissue-type plasminogen activator expressed in E. coli (1997), Biochem. Mol. Biol. Int., 41, 815-820.
[Butenas 1997] Butenas, S.; Kalafatis, M.; Mann, K.G. Analysis of tissue plasminogen activator specificity using peptidyl fluorogenic substrates (1997), Biochemistry, 36, 2123-2131.
[Chang 1997] Chang, Y.; Zajicek, J.; Castellino, F.J. Role of tryptophan-63 of the kringle 2 domain of tissue-type plasminogen activator in its thermal stability, folding, and ligand binding properties (1997), Biochemistry, 36, 7652-7663.
[Johnsen 1998] Johnsen, L.B.; Ravn, P.; Berglund, L.; Petersen, T.E.; Rasmussen, L.K.; Heegaard, C.W.; Rasmussen, J.T.; Benfeldt, C.; Fedosov, S.N. A refined kinetic analysis of plasminogen activation by recombinant bovine tissue-type plasminogen activator indicates two interconvertible activator forms (1998), Biochemistry, 37, 12631-12639.
[Grundy 2001] Grundy, J.E.; Lavigne, N.; Hirama, T.; MacKenzie, C.R.; Pryzdial, E.L. Binding of plasminogen and tissue plasminogen activator to plasmin-modulated factor X and factor Xa (2001), Biochemistry, 40, 6293-6302.
[Bode 1997] Bode, W.; Renatus, M. Tissue-type plasminogen activator: variants and crystal/solution structures demarcate structural determinants of function (1997), Curr. Opin. Struct. Biol., 7, 865-872.
[Ke 1997] Ke, S.H.; Tachias, K.; Lamba, D.; Bode, W.; Madison, E.L. Identification of a hydrophobic exosite on tissue type plasminogen activator that modulates specificity for plasminogen (1997), J. Biol. Chem., 272, 1811-1816.
[Renatus 1997] Renatus, M.; Bode, W.; Huber, R.; Sturzebecher, J.; Prasa, D.; Fischer, S.; Kohnert, U.; Stubbs, M.T. Structural mapping of the active site specificity determinants of human tissue-type plasminogen activator. Implications for the design of low molecular weight substrates and inhibitors (1997), J. Biol. Chem., 272, 21713-21719.
[Coombs 1998] Coombs, G.S.; Bergstrom, R.C.; Madison, E.L.; Corey, D.R. Directing sequence-specific proteolysis to new targets. The influence of loop size and target sequence on selective proteolysis by tissue-type plasminogen activator and urokinase-type plasminogen activator (1998), J. Biol. Chem., 273, 4323-4328.
[Sinniger 1999] Sinniger, V.; Merton, R.E.; Fabregas, P.; Felez, J.; Longstaff, C. Regulation of tissue plasminogen activator activity by cells. Domains responsible for binding and mechanism of stimulation (1999), J. Biol. Chem., 274, 12414-12422.
[Shim 2005] Shim, B.S.; Kang, B.H.; Hong, Y.K.; Kim, H.K.; Lee, I.H.; Lee, S.Y.; Lee, Y.J.; Lee, S.K.; Joe, Y.A. The kringle domain of tissue-type plasminogen activator inhibits in vivo tumor growth (2005), Biochem. Biophys. Res. Commun., 327, 1155-1162.
[Rolland 2006] Rolland, Y.; Demeule, M.; Beliveau, R. Melanotransferrin stimulates t-PA-dependent activation of plasminogen in endothelial cells leading to cell detachment (2006), Biochim. Biophys. Acta, 1763, 393-401.
[Fredriksson 2004] Fredriksson, L.; Li, H.; Fieber, C.; Li, X.; Eriksson, U. Tissue plasminogen activator is a potent activator of PDGF-CC (2004), EMBO J., 23, 3793-3802.
[Medina 2005] Medina, M.G.; Ledesma, M.D.; Dominguez, J.E.; Medina, M.; Zafra, D.; Alameda, F.; Dotti, C.G.; Navarro, P. Tissue plasminogen activator mediates amyloid-induced neurotoxicity via Erk1/2 activation (2005), EMBO J., 24, 1706-1716.
[Diaz 2004] Diaz, V.M.; Hurtado, M.; Thomson, T.M.; Reventos, J.; Paciucci, R. Specific interaction of tissue-type plasminogen activator (t-PA) with annexin II on the membrane of pancreatic cancer cells activates plasminogen and promotes invasion in vitro (2004), Gut, 53, 993-1000.
[Komissarov 2004] Komissarov, A.A.; Declerck, P.J.; Shore, J.D. Protonation State of a Single Histidine Residue Contributes Significantly to the Kinetics of the Reaction of Plasminogen Activator Inhibitor-1 with Tissue-type Plasminogen Activator (2004), J. Biol. Chem., 279, 23007-23013.
[Hu 2006] Hu, K.; Yang, J.; Tanaka, S.; Gonias, S.L.; Mars, W.M.; Liu, Y. Tissue-type plasminogen activator acts as a cytokine that triggers intracellular signal transduction and induces matrix metalloproteinase-9 gene expression (2006), J. Biol. Chem., 281, 2120-2127.
[Ohnishi 2004] Ohnishi, J.; Yokota, J.; Rajapakse, R.G.S.C.; Ohnishi, E.; Kudo, T.; Wada, S.i.; Takahashi, T. Activity of an enzyme converting single-chain tissue-type plasminogen activator to the two-chain form in preovulatory human follicular fluid (2004), Mol. Reprod. Dev., 67, 178-185.
[Wu 2007] Wu, F.; Yu, J.; Li, R. Novel biomimetic affinity ligands for human tissue plasminogen activator (2007), Biochem. Biophys. Res. Commun., 355, 673-678.
[Liu 2006] Liu, H.; Zhou, X.; Zhang, Y. A comparative investigation on different refolding strategies of recombinant human tissue-type plasminogen activator derivative (2006), Biotechnol. Lett., 28, 457-463.
[Lund 2006] Lund, L.R.; Green, K.A.; Stoop, A.A.; Ploug, M.; Almholt, K.; Lilla, J.; Nielsen, B.S.; Christensen, I.J.; Craik, C.S.; Werb, Z.; Dan?, K.; R?mer, J. Plasminogen activation independent of uPA and tPA maintains wound healing in gene-deficient mice (2006), EMBO J., 25, 2686-2697.
[Hurtado 2007] Hurtado, M.; Lozano, J.J.; Castellanos, E.; Lopez-Fernandez, L.A.; Harshman, K.; Martinez-A, C.; Ortiz, A.R.; Thomson, T.M.; Paciucci, R. Activation of the epidermal growth factor signalling pathway by tissue plasminogen activator in pancreas cancer cells (2007), Gut, 56, 1266-1274.
[Susarla 2007] Susarla, R.; Watkinson, J.C.; Eggo, M.C. Regulation of plasminogen activators in human thyroid follicular cells and their relationship to differentiated function (2007), J. Cell. Physiol., 212, 643-654.
[Zou 2006] Zou, T.; Ling, C.; Xiao, Y.; Tao, X.; Ma, D.; Chen, Z.L.; Strickland, S.; Song, H. Exogenous tissue plasminogen activator enhances peripheral nerve regeneration and functional recovery after injury in mice (2006), J. Neuropathol. Exp. Neurol., 65, 78-86.
[Thelwell 2007] Thelwell, C.; Longstaff, C. The regulation by fibrinogen and fibrin of tissue plasminogen activator kinetics and inhibition by plasminogen activator inhibitor 1 (2007), J. Thromb. Haemost., 5, 804-811.
[Cacquevel 2007] Cacquevel, M.; Launay, S.; Castel, H.; Benchenane, K.; Cheenne, S.; Buee, L.; Moons, L.; Delacourte, A.; Carmeliet, P.; Vivien, D. Ageing and amyloid-beta peptide deposition contribute to an impaired brain tissue plasminogen activator activity by different mechanisms (2007), Neurobiol. Dis., 27, 164-173.
[Gunes 2008] Gunes, A.M.; Bostan, O.M.; Baytan, B.; Semizel, E. Treatment of infective endocarditis with recombinant tissue plasminogen activator (2008), Pediatr. Blood Cancer, 50, 132-134.
[Wilczak 2006] Wilczak, N.; Elting, J.W.; Chesik, D.; Kema, I.P.; De Keyser, J. Intravenous tissue plasminogen activator in patients with stroke increases the bioavailability of insulin-like growth factor-1 (2006), Stroke, 37, 2368-2371.
[He 2007] He, S.; Zhu, K.; Skeppholm, M.; Vedin, J.; Svensson, J.; Egberg, N.; Blombaeck, M.; Wallen, H. A global assay of haemostasis which uses recombinant tissue factor and tissue-type plasminogen activator to measure the rate of fibrin formation and fibrin degradation in plasma (2007), Thromb. Haemost., 98, 871-882.
[Lian 2008] Lian, X.; Yang, L.; Gao, Q.; Yang, T. IL-1alpha is a potent stimulator of keratinocyte tissue plasminogen activator expression and regulated by TGF-beta1 (2008), Arch. Dermatol. Res., 300, 185-193.
[Bu 2009] Bu, C.; Gao, L.; Xie, W.; Zhang, J.; He, Y.; Cai, G.; McCrae, K.R. beta2-glycoprotein i is a cofactor for tissue plasminogen activator-mediated plasminogen activation (2009), Arthritis Rheum., 60, 559-568.
[Suzuki 2009] Suzuki, Y.; Mogami, H.; Ihara, H.; Urano, T. Unique secretory dynamics of tissue plasminogen activator and its modulation by plasminogen activator inhibitor-1 in vascular endothelial cells (2009), Blood, 113, 470-478.
[Wiegler 2008] Wiegler, K.; Bonny, C.; Coquoz, D.; Hirt, L. The JNK inhibitor XG-102 protects from ischemic damage with delayed intravenous administration also in the presence of recombinant tissue plasminogen activator (2008), Cerebrovasc. Dis., 26, 360-366.
[Lou 2009] Lou, M.; Selim, M. Does body weight influence the response to intravenous tissue plasminogen activator in stroke patients? (2009), Cerebrovasc. Dis., 27, 84-90.
[Kardesler 2008] Kardesler, L.; Buduneli, N.; Biyikoglu, B.; Cetinkalp, S.; Kuetuekcueler, N. Gingival crevicular fluid PGE2, IL-1beta, t-PA, PAI-2 levels in type 2 diabetes and relationship with periodontal disease (2008), Clin. Biochem., 41, 863-868.
[Hertzberg 2008] Hertzberg, V.; Ingall, T.; O'Fallon, W.; Asplund, K.; Goldfrank, L.; Louis, T.; Christianson, T. Methods and processes for the reanalysis of the NINDS tissue plasminogen activator for acute ischemic stroke treatment trial (2008), Clin. Trials, 5, 308-315.
[Adibhatla 2008] Adibhatla, R.M.; Hatcher, J.F. Tissue plasminogen activator (tPA) and matrix metalloproteinases in the pathogenesis of stroke: therapeutic strategies (2008), CNS Neurol. Disord. Drug Targets, 7, 243-253.
[Giannarelli 2008] Giannarelli, C.; Virdis, A.; De Negri, F.; Duranti, E.; Magagna, A.; Ghiadoni, L.; Salvetti, A.; Taddei, S. Tissue-type plasminogen activator release in healthy subjects and hypertensive patients: relationship with beta-adrenergic receptors and the nitric oxide pathway (2008), Hypertension, 52, 314-321.
[Hu 2008] Hu, K.; Lin, L.; Tan, X.; Yang, J.; Bu, G.; Mars, W.M.; Liu, Y. tPA protects renal interstitial fibroblasts and myofibroblasts from apoptosis (2008), J. Am. Soc. Nephrol., 19, 503-514.
[Heil 2008] Heil, J.W.; Malinowski, L.; Rinderknecht, A.; Broderick, J.P.; Franz, D. Use of intravenous tissue plasminogen activator in a 16-year-old patient with basilar occlusion (2008), J. Child Neurol., 23, 1049-1053.
[Robb 2009] Robb, A.O.; Mills, N.L.; Din, J.N.; Cameron, S.; Ludlam, C.A.; Newby, D.E.; Denison, F.C. Acute endothelial tissue plasminogen activator release in pregnancy (2009), J. Thromb. Haemost., 7, 138-142.
[Hou 2009] Hou, S.J.; Yen, F.C.; Tsai, S.J. Is dysfunction of the tissue plasminogen activator (tPA)-plasmin pathway a link between major depression and cardiovascular disease? (2009), Med. Hypotheses, 72, 166-168.
[Marder 2008] Marder, V.J. Pre-clinical studies of plasmin: superior benefit-to-risk ratio of plasmin compared to tissue plasminogen activator (2008), Thromb. Res., 122 Suppl 3, S9-S15.
[McBane 2010] McBane, R.D.; Hardison, R.M.; Sobel, B.E.; Sobel, B.E. Comparison of plasminogen activator inhibitor-1, tissue type plasminogen activator antigen, fibrinogen, and D-dimer levels in various age decades in patients with type 2 diabetes mellitus and stable coronary artery disease (from the BARI 2D trial) (2010), Am. J. Cardiol., 105, 17-24.
[Borisov 2009] Borisov, O.V.; Field, M.; Ling, V.T.; Harris, R.J. Characterization of oligosaccharides in recombinant tissue plasminogen activator produced in Chinese hamster ovary cells: two decades of analytical technology development (2009), Anal. Chem., 81, 9744-9754.
[Pothakos 2010] Pothakos, K.; Robinson, J.K.; Gravanis, I.; Marsteller, D.A.; Dewey, S.L.; Tsirka, S.E. Decreased serotonin levels associated with behavioral disinhibition in tissue plasminogen activator deficient (tPA-/-) mice (2010), Brain Res., 1326, 135-142.
[Hu 2009] Hu, X.Y.; Ma, Y.H.; Wang, C.; Yang, Y.H. Effects of simvastatin on cigarette smoke extract induced tissue-type plasminogen activator and plasminogen activator inhibitor-1 expression in human umbilical vein endothelial cells (2009), Chin. Med. Sci., 122, 2380-2385.
[David 2010] David, H.N.; Haelewyn, B.; Risso, J.J.; Colloch, N.; Abraini, J.H. Xenon is an inhibitor of tissue-plasminogen activator: adverse and beneficial effects in a rat model of thromboembolic stroke (2010), J. Cereb. Blood Flow Metab., 30, 718-728.
[Woernle 2009] Woernle, M.; Roeder, M.; Sauter, M.; Merkle, M.; Ribeiro, A. Effect of dsRNA on mesangial cell synthesis of plasminogen activator inhibitor type 1 and tissue plasminogen activator (2009), Nephron Exp. Nephrol., 113, 57-65.
[Iyer 2010] Iyer, A.M.; Zurolo, E.; Boer, K.; Baayen, J.C.; Giangaspero, F.; Arcella, A.; Di Gennaro, G.C.; Esposito, V.; Spliet, W.G.; van Rijen, P.C.; Troost, D.; Gorter, J.A.; Aronica, E. Tissue plasminogen activator and urokinase plasminogen activator in human epileptogenic pathologies (2010), Neuroscience, 167, 929-945.
[Kim 2010a] Kim, S.; von Recum, H.A. Endothelial progenitor populations in differentiating embryonic stem cells. II. Drug selection and functional characterization (2010), Tissue Eng. Part A, 16, 1065-1074.
[Majidzadeh-A 2010] Majidzadeh-A, K.; Khalaj, V.; Fatemeh, D.; Mahdi, H.; Farzaneh, B.; Ahmad, A.; Mahboudi, F. Cloning and expression of functional full-length human tissue plasminogen activator in Pichia pastoris (2010), Appl. Biochem. Biotechnol., 162, 2037-2048.
[Geng 2010] Geng, Y.; Wang, S.; Qi, Q. Expression of active recombinant human tissue-type plasminogen activator by using in vivo polyhydroxybutyrate granule display (2010), Appl. Environ. Microbiol., 76, 7226-7230.
[Kim 2010b] Kim, H.; Joe, Y. DGDA, a local sequence of the kringle 2 domain, is a functional motif of the tissue-type plasminogen activators antiangiogenic kringle domain (2010), Biochem. Biophys. Res. Commun., 391, 166-169.
[Su 2010] Su, L.; Xu, X.; Zhao, H.; Gu, Q.; Zou, H. In vitro and in vivo antiangiogenic activity of a novel deca-peptide derived from human tissue-type plasminogen activator kringle 2 (2010), Biochem. Biophys. Res. Commun., 396, 1012-1017.
[Baron 2010] Baron, A.; Hommet, Y.; Casse, F.; Vivien, D. Tissue-type plasminogen activator induces plasmin-dependent proteolysis of intracellular neuronal nitric oxide synthase (2010), Biol. Cell, 102, 539-547.
[Nazari 2011] Nazari, R.; Davoudi, N. Cloning and expression of truncated form of tissue plasminogen activator in Leishmania tarentolae (2011), Biotechnol. Lett., 33, 503-508.
[Ohki 2010] Ohki, M.; Ohki, Y.; Ishihara, M.; Nishida, C.; Tashiro, Y.; Akiyama, H.; Komiyama, H.; Lund, L.R.; Nitta, A.; Yamada, K.; Zhu, Z.; Ogawa, H.; Yagita, H.; Okumura, K.; Nakauchi, H.; Werb, Z.; Heissig, B.; Hattori, K. Tissue type plasminogen activator regulates myeloid-cell dependent neoangiogenesis during tissue regeneration (2010), Blood, 115, 4302-4312.
[Longstaff 2011] Longstaff, C.; Thelwell, C.; Williams, S.C.; Silva, M.M.; Szabo, L.; Kolev, K. The interplay between tissue plasminogen activator domains and fibrin structures in the regulation of fibrinolysis: kinetic and microscopic studies (2011), Blood, 117, 661-668.
[Correa 2011] Correa, F.; Gauberti, M.; Parcq, J.; Macrez, R.; Hommet, Y.; Obiang, P.; Hernangomez, M.; Montagne, A.; Liot, G.; Guaza, C.; Maubert, E.; Ali, C.; Vivien, D.; Docagne, F. Tissue plasminogen activator prevents white matter damage following stroke (2011), J. Exp. Med., 208, 1229-1242.
[Sereda 2011] Sereda, M.J.; Bradding, P.; Vial, C. Adenosine potentiates human lung mast cell tissue plasminogen activator activity (2011), J. Immunol., 186, 1209-1217.
[Emmetsberger 2010] Emmetsberger, J.; Mirrione, M.M.; Zhou, C.; Fernandez-Monreal, M.; Siddiq, M.M.; Ji, K.; Tsirka, S.E. Tissue plasminogen activator alters intracellular sequestration of zinc through interaction with the transporter ZIP4 (2010), J. Neurosci., 30, 6538-6547.
[Sashindranath 2011] Sashindranath, M.; Samson, A.L.; Downes, C.E.; Crack, P.J.; Lawrence, A.J.; Li, Q.X.; Ng, A.Q.; Jones, N.C.; Farrugia, J.J.; Abdella, E.; Vassalli, J.D.; Madani, R.; Medcalf, R.L. Compartment- and context-specific changes in tissue-type plasminogen activator (tPA) activity following brain injury and pharmacological stimulation (2011), Lab. Invest., 91, 1079-1091.
[Ahmed 2011] Ahmed, W.; Malik, M.; Saeed, I.; Khan, A.A.; Sadeque, A.; Kaleem, U.; Ahmed, N.; Ajmal, M.; Azam, M.; Qamar, R. Role of tissue plasminogen activator and plasminogen activator inhibitor polymorphism in myocardial infarction (2011), Mol. Biol. Rep., 38, 2541-2548.
[Luo 2011] Luo, X.G.; Tian, W.J.; Ni, M.; Jing, X.L.; Lv, L.H.; Wang, N.; Jiang, Y.; Zhang, T.C. Soluble expression of active recombinant human tissue plasminogen activator derivative (K2S) in Escherichia coli (2011), Pharm. Biol., 49, 653-657.
[Kang 2011] Kang, S.; Ajjappala, H.; Seo, H.; Sim, J.; Yoon, S.; Koo, B.; Kim, Y.; Lee, S.; Hahn, B. Expression of the human tissue-plasminogen activator in hairy roots of oriental melon (Cucumis melo) (2011), Plant Mol. Biol. Rep., 29, 919-926.
[Xin 2010] Xin, H.; Li, Y.; Shen, L.H.; Liu, X.; Wang, X Zhang, J.; Pourabdollah-Nejad, S.; Zhang, C.; Zhang, L.; Jiang, H.; Zhang, Z.G.; Chopp, M.: Increasing tPA activity in astrocytes induced by multipotent mesenchymal stromal cells facilitate neurite outgrowth after stroke in the mouse (2010), PLoS ONE, 5, e9027.
[Nabiabad 2011] Nabiabad, H.S.; Yaghoobi, M.M.; Javaran, M.J.; Hosseinkhani, S. Expression analysis and purification of human recombinant tissue type plasminogen activator (rt-PA) from transgenic tobacco plants (2011), Prep. Biochem. Biotechnol., 41, 175-186.
[Noel 2011] Noel, M.; Norris, E.H.; Strickland, S. Tissue plasminogen activator is required for the development of fetal alcohol syndrome in mice (2011), Proc. Natl. Acad. Sci. USA, 108, 5069-5074.
[Masoumiasl 2010] Masoumiasl, A.; Jalali-Javaran, M.; Mahboudi, F.; Alizadeh, H. Cloning and expression of tissue plasminogen activator (t-pa) gene in tobacco plants (2010), Sci. Res. Essays, 5, 917-922.
[Macrez 2010] Macrez, R.; Bezin, L.; Le Mauff, B.; Ali, C.; Vivien, D. Functional occurrence of the interaction of tissue plasminogen activator with the NR1 subunit of N-methyl-D-aspartate receptors during stroke (2010), Stroke, 41, 2950-2955.
[Shen 2011] Shen, L.H.; Xin, H.; Li, Y.; Zhang, R.L.; Cui, Y.; Zhang, L.; Lu, M.; Zhang, Z.G.; Chopp, M. Endogenous tissue plasminogen activator mediates bone marrow stromal cell-induced neurite remodeling after stroke in mice (2011), Stroke, 42, 459-464.
[Venkatraj 2012] Venkatraj, M.; Messagie, J.; Joossens, J.; Lambeir, A.M.; Haemers, A.; Van der Veken, P.; Augustyns, K. Synthesis and evaluation of non-basic inhibitors of urokinase-type plasminogen activator (uPA) (2012), Bioorg. Med. Chem., 20, 1557-1568.
[Kazemali 2014] Kazemali, M.; Majidzadeh-A, K.; Sardari, S.; Saadatirad, A.H.; Khalaj, V.; Zarei, N.; Barkhordari, F.; Adeli, A.; Mahboudi, F. Design of a novel chimeric tissue plasminogen activator with favorable Vampire bat plasminogen activator properties (2014), Enzyme Microb. Technol., 67, 82-86.
[Mahboudi 2013] Mahboudi, F.; Barkhordari, F.; Godarzi, R.M.; Enayati, S.; Davami, F. A fed-batch based cultivation mode in Escherichia coli results in improved specific activity of a novel chimeric-truncated form of tissue plasminogen activator (2013), J. Appl. Microbiol., 114, 364-372.
[Ng 2012] Ng, K.S.; Leung, H.W.; Wong, P.T.; Low, C.M. Cleavage of the NR2B subunit amino terminus of N-methyl-D-aspartate (NMDA) receptor by tissue plasminogen activator: identification of the cleavage site and characterization of ifenprodil and glycine affinities on truncated NMDA receptor (2012), J. Biol. Chem., 287, 25520-25529.
[Kim 2012] Kim, S.; Sim, J.; Ajjappala, H.; Kim, Y.; Hahn, B. Expression and large-scale production of the biochemically active human tissue-plasminogen activator in hairy roots of Oriental melon (Cucumis melo) (2012), J. Biosci. Bioeng., 113, 106-111.
[Rahimpour 2013] Rahimpour, A.; Vaziri, B.; Moazzami, R.; Nematollahi, L.; Barkhordari, F.; Kokabee, L.; Adeli, A.; Mahboudi, F. Engineering the cellular protein secretory pathway for enhancement of recombinant tissue plasminogen activator expression in Chinese hamster ovary cells: effects of CERT and XBP1s genes (2013), J. Microbiol. Biotechnol., 23, 1116-1122.
[Long 2015] Long, X.; Gou, Y.; Luo, M.; Zhang, S.; Zhang, H.; Bai, L.; Wu, S.; He, Q.; Chen, K.; Huang, A.; Zhou, J.; Wang, D. Soluble expression, purification, and characterization of active recombinant human tissue plasminogen activator by auto-induction in E. coli (2015), BMC Biotechnol., 15, 13 .
[Li 2019] Li, C.Y.; de Veer, S.J.; Law, R.H.P.; Whisstock, J.C.; Craik, D.J.; Swedberg, J.E. Characterising the subsite specificity of urokinase-type plasminogen activator and tissue-type plasminogen activator using a sequence-defined peptide aldehyde library (2019), ChemBioChem, 20, 46-50 .
[Heid 2017] Heid, S.; Unterweger, H.; Tietze, R.; Friedrich, R.; Weigel, B.; Cicha, I.; Eberbeck, D.; Boccaccini, A.; Alexiou, C.; Lyer, S. Synthesis and characterization of tissue plasminogen activator - functionalized superparamagnetic iron oxide nanoparticles for targeted fibrin clot dissolution (2017), Int. J. Mol. Sci., 18, E1837 .
[Gong 2015] Gong, L.; Liu, M.; Zeng, T.; Shi, X.; Yuan, C.; Andreasen, P.A.; Huang, M. Crystal structure of the Michaelis complex between tissue-type plasminogen activator and plasminogen activators inhibitor-1 (2015), J. Biol. Chem., 290, 25795-25804 .
[Ly 2019] Ly, D.; Donahue, D.; Walker, M.J.; Ploplis, V.A.; McArthur, J.D.; Ranson, M.; Castellino, F.J.; Sanderson-Smith, M.L. Characterizing the role of tissue-type plasminogen activator in a mouse model of Group A streptococcal infection (2019), Microbes Infect., 21, 412-417 .
[Abdoli Nasab 2016] Abdoli Nasab, M.; Jalali Javaran, M.; Cusido, R.M.; Palazon, J. Purification of recombinant tissue plasminogen activator (rtPA) protein from transplastomic tobacco plants (2016), Plant Physiol. Biochem., 108, 139-144 .
[Nabiabad 2018] Nabiabad, H.S.; Piri, K.; Amini, M. Expression of active chimeric-tissue plasminogen activator in tobacco hairy roots, identification of a DNA aptamer and purification by aptamer functionalized-MWCNTs chromatography (2018), Protein Expr. Purif., 152, 137-145 .
[Garcia-Vazquez 2019] Garcia-Vazquez, F.A.; Soriano-Ubeda, C.; Laguna-Barraza, R.; Izquierdo-Rico, M.J.; Navarrete, F.A.; Visconti, P.E.; Gutierrez-Adan, A.; Coy, P. Tissue plasminogen activator (tPA) of paternal origin is necessary for the success of in vitro but not of in vivo fertilisation in the mouse (2019), Reprod. Fertil. Dev., 31, 433-442 .